Text mining of the figure suggests these Drosophila melanogaster genes: kibra, Mer, sav, hpo, mst, mats, wts, Taz, sd, mask

Caption: Canonical Hippo pathway complexes act to phosphorylate Yki or YAP/TAZ and prevent assembly of the Sd or TEAD transcriptional complexes with MASK. Phosphorylated YAP/TAZ is cytoplasmically retained by 14-3-3σ and targeted for degradation. Similar coloration is used to highlight the level of homology and conservation of the pathway between Drosophila and mammals. Note: This schematic is simplified to clarify the major components in Hippo pathway.
Paper: What do mechanotransduction, Hippo, Wnt, and TGFβ have in common? YAP and TAZ as key orchestrating molecules in ocular health and disease. Joshua T. Morgan, et al. Exp Eye Res. ;0:1-12. PMC3795947, Figure 2
Pathway figure: What do mechanotransduction, Hippo, Wnt, and TGFB have in common? YAP and TAZ as key orchestrating molecules in ocular health and disease
